An enzyme

Reaction:
* UDP-L-arabinose = UDP-D-xylose

Reactions in KEGG:
* UDP-L-arabinose <=> UDP-D-xylose (R01473)

Substrates:
* UDP-L-arabinose

Products:
* UDP-D-xylose

Pathways:
* Amino sugar and nucleotide sugar metabolism (map00520)
* Metabolic pathways (map01100)

Name of this enzyme: UDP-arabinose 4-epimerase
EC 5.1.3.5
Class: Isomerases > Racemases and epimerases > Acting on carbohydrates and derivatives
Systematic name: UDP-L-arabinose 4-epimerase
Also called: uridine diphosphoarabinose epimerase; UDP arabinose epimerase; uridine 5'-diphosphate-D-xylose 4-epimerase; UDP-D-xylose 4-epimerase

Orthologs:
* UDP-arabinose 4-epimerase (UXE, uxe, K12448): Arabidopsis MUR4, MEE25, AT4G20460, DUR

History:
* EC 5.1.3.5 created 1965

References:
* FEINGOLD DS et al. The 4-epimerization and decarboxylation of uridine diphosphate D-glucuronic acid by extracts from Phaseolus aureus seedlings. J Biol Chem 235:910-3 (1960) PMID:13821949
